Possible Homo sapiens genes, matched automatically to the figure's text: TLR2, MYD88, MT-CO1

Caption: Schematic representation of signaling pathways stimulated by Asp49 and Lys49 PLA2s from B. asper snake venom to produce prostaglandins in macrophages. Asp49 PLA2 induces AA and fatty acids release from macrophage membrane. Free fatty acids can act as DAMPs and activate TLR2 or other TLRs (still unknown), via activation of adapter protein MyD88, leading to COX-2 protein expression and release of PGs, Asp49PLA2 upregulates the 12-LO pathway, culminating the release of 12-HETE. 12-HETE, in turn, activates the ERK1/2 pathway, leading to COX-2 protein expression and PG release, independent on NF-κB translocation. Asp49PLA2 also activates the signaling protein PI3K leading to COX-2 expression and production of PGs independent on NF-κB activation. Asp49 PLA2 also activates PKC and p38 MAPK pathways promoting COX-2 expression and production of PGs via NF-κB activation. In addition, Asp49PLA2 provides AA for activation of COX-1 activity which is followed by production of proinflammatory PGs. Asp49 and Lys49 PLA2s both produce PGs by pathways independent on iPLA2. Although both sPLA2 from bothropic venom produce PGs via crosstalk with cPLA2, only Lys49PLA2 induces COX-2 expression dependent on this cytosolic PLA2. Lys49PLA2 activates signaling pathways mediated by p38 MAPK, PTK, PKC, and ERK1/2. All these kinase pathways, except for p38 MAPK, are involved in NF-κB activation and COX-2 protein expression and PG production. Full arrows indicate actions already studied and demonstrated. Dotted arrows indicate hypothesized or unknown effects.
Paper: Inflammatory Effects of Bothrops Phospholipases A2: Mechanisms Involved in Biosynthesis of Lipid Mediators and Lipid Accumulation. Vanessa Moreira, et al. Toxins (Basel). 2021 Dec;13(12):868. PMC8709003, F3
Pathway figure: Inflammatory Effects of Bothrops Phospholipases A2: Mechanisms Involved in Biosynthesis of Lipid Mediators and Lipid Accumulation
